# Ganglioside Gal-GD1b(d18:1(4E))

SwissLipids class SLM:000758441.
Synonyms: alpha-D-galactosyl-(1->3)-beta-D-galactosyl-(1->3)-N-acetyl-beta-D-galactosaminyl-(1->4)-[N-acetyl-alpha-neuraminosyl-(2->8)-N-acetyl-alpha-neuraminosyl-(2->3)]-beta-D-galactosyl-(1->4)-beta-D-glucosyl-(1<->1')-ceramide (d18:1(4E))(2-)
Parent class: alpha-D-galactosyl-(1->3)-beta-D-galactosyl-(1->3)-N-acetyl-beta-D-galactosaminyl-(1->4)-[N-acetyl-alpha-neuraminosyl-(2->8)-N-acetyl-alpha-neuraminosyl-(2->3)]-beta-D-galactosyl-(1->4)-beta-D-glucosyl-(11')-ceramide(2-) 
Formula: C73H121N4O44R
SMILES: [C@@]1(O[C@]([C@@H]([C@H](C1)O)NC(C)=O)([C@@H]([C@@H](CO)O)O)[H])(C([O-])=O)O[C@@H]([C@H]([C@@]2(O[C@](O[C@H]3[C@H]([C@H](O[C@H]([C@@H]3O)O[C@@H]4[C@H](O[C@@H](OC[C@@H]([C@@H](/C=C/CCCCCCCCCCCCC)O)NC(=O)*)[C@@H]([C@H]4O)O)CO)CO)O[C@H]5[C@@H]([C@H]([C@@H](O)[C@H](O5)CO)O[C@@H]6O[C@@H]([C@@H]([C@@H]([C@H]6O)O[C@H]7O[C@@H]([C@@H]([C@@H]([C@H]7O)O)O)CO)O)CO)NC(C)=O)(C[C@H](O)[C@H]2NC(=O)C)C([O-])=O)[H])O)CO
ChEBI: CHEBI:141778
Lipid structures in the class: 85